Left side:
- (2S)-5,5-dimethyl-2,3,4,5-tetrahydropyridine-2,6-dicarboxylate [(6S)-3,3-dimethyl-5,6-dihydro-4H-pyridine-2,6-dicarboxylate]: CHEBI:194020; formula C9H11NO4, charge -2; SMILES CC1(C)CC[C@@H](C(=O)[O-])N=C1C(=O)[O-]
- NADH [NADH(2−)]: CHEBI:57945; formula C21H27N7O14P2, charge -2; SMILES NC(=O)C1=CN([C@@H]2O[C@H](COP(=O)([O-])OP(=O)([O-])OC[C@H]3O[C@@H](n4cnc5c(N)ncnc54)[C@H](O)[C@@H]3O)[C@@H](O)[C@H]2O)C=CC1
- 2 x H(+) [hydron]: CHEBI:15378; formula H, charge 1; SMILES [H+]
Right side:
- (6S)-3,3-dimethylpiperidine-2,6-dicarboxylate [(6S)-3,3-dimethylpiperidinium-2,6-dicarboxylate]: CHEBI:194025; formula C9H14NO4, charge -1; SMILES CC1(C)CC[C@@H](C(=O)[O-])[NH2+]C1C(=O)[O-]
- NAD(+) [NAD(1−)]: CHEBI:57540; formula C21H26N7O14P2, charge -1; SMILES NC(=O)c1ccc[n+]([C@@H]2O[C@H](COP(=O)([O-])OP(=O)([O-])OC[C@H]3O[C@@H](n4cnc5c(N)ncnc54)[C@H](O)[C@@H]3O)[C@@H](O)[C@H]2O)c1
Reaction SMILES (left to right): CC1(C)CC[C@@H](C(=O)[O-])N=C1C(=O)[O-].NC(=O)C1=CN([C@@H]2O[C@H](COP(=O)([O-])OP(=O)([O-])OC[C@H]3O[C@@H](N4C=NC5=C4N=CN=C5N)[C@H](O)[C@@H]3O)[C@@H](O)[C@H]2O)C=CC1.[H+].[H+]>>CC1(C)CC[C@@H](C(=O)[O-])[NH2+]C1C(=O)[O-].NC(=O)C1=CC=C[N+]([C@@H]2O[C@H](COP(=O)([O-])OP(=O)([O-])OC[C@H]3O[C@@H](N4C=NC5=C4N=CN=C5N)[C@H](O)[C@@H]3O)[C@@H](O)[C@H]2O)=C1
Status: approved, chemically balanced.

Enzymes curated in Swiss-Prot (1 proteins, 1 organisms):
- Aspergillus flavus (strain ATCC 200026 / FGSC A1120 / IAM 13836 / NRRL 3357 / JCM 12722 / SRRC 167): flvB, NmrA-like family domain-containing oxidoreductase flvB (B8NHD7; physiological direction left-to-right; experimental; PMID:31885262)

Literature: PMID:31885262

These participants make up RHEA:76583: (2S)-5,5-dimethyl-2,3,4,5-tetrahydropyridine-2,6-dicarboxylate + NADH + 2 H(+) = (6S)-3,3-dimethylpiperidine-2,6-dicarboxylate + NAD(+)
